Targets of RTF1
Saccharomyces cerevisiae S288C, Saccharomyces Genome Database

Regulator gene: YGL244W, RNA polymerase-associated protein

Activated targets (4):
- PHO5 (YBR093C), acid phosphatase PHO5
- PHO81 (YGR233C), Pho81p
- VPS36 (YLR417W), ESCRT-II subunit protein VPS36
- PHO84 (YML123C), phosphate transporter PHO84

Repressed targets (4):
- ATG8 (YBL078C), ubiquitin-like protein ATG8
- ATG1 (YGL180W), serine/threonine protein kinase ATG1
- ATG32 (YIL146C), mitophagy protein ATG32
- ATG11 (YPR049C), autophagy protein ATG11
